FNTA, farnesyltransferase, CAAX box, alpha (Homo sapiens)
=========================================================

Lipid-related gene in the LIPID MAPS Proteome Database (LMP002578). Gene ID 2339. UniProt P49354.

Synonyms: FPTA; PGGT1A; PTAR2
Alternate names: protein farnesyltransferase/geranylgeranyltransferase type-1 subunit alpha; FTase-alpha; GGTase-I-alpha; farnesyl-protein transferase alpha-subunit; ras proteins prenyltransferase subunit alpha; type I protein geranyl-geranyltransferase alpha subunit; protein prenyltransferase alpha subunit repeat containing 2
Map Location: 8p11
EC Number: 2.5.1.58
Summary: Prenyltransferases can attach either a farnesyl group or a geranylgeranyl group in thioether linkage to the cysteine residue of proteins with a C-terminal CAAX box. CAAX geranylgeranyltransferase and CAAX farnesyltransferase are heterodimers that share the same alpha subunit but have different beta subunits. This gene encodes the alpha subunit of these transferases. Alternative splicing results in multiple transcript variants. Related pseudogenes have been identified on chromosomes 11 and 13. [provided by RefSeq, May 2010]
Catalytic Activity: Farnesyl diphosphate + protein-cysteine = S- farnesyl protein + diphosphate.
Catalytic Activity: Geranylgeranyl diphosphate + protein-cysteine = S-geranylgeranyl-protein + diphosphate.
Enzyme Regulation: Activated by the AGRIN-induced phosphorylation which is mediated by MUSK.
Function: Essential subunit of both the farnesyltransferase and the geranylgeranyltransferase complex. Contributes to the transfer of a farnesyl or geranylgeranyl moiety from farnesyl or geranylgeranyl diphosphate to a cysteine at the fourth position from the C-terminus of several proteins having the C-terminal sequence Cys-aliphatic-aliphatic-X. May positively regulate neuromuscular junction development downstream of MUSK via its function in RAC1 prenylation and activation. {ECO
Ptm: Phosphorylated. Phosphorylation is mediated by MUSK upon AGRIN stimulation and results in the activation of FNTA (By similarity).
Similarity: Belongs to the protein prenyltransferase subunit alpha family.
Similarity: Contains 5 PFTA repeats. {ECO
Subunit: Interacts with MUSK; the interaction is direct and mediates AGRIN-induced phosphorylation of FNTA (By similarity). Heterodimer of FNTA and FNTB (farnesyltransferase). Heterodimer of FNTA and PGGT1B (geranylgeranyltransferase). {ECO
KEGG pathways: Terpenoid backbone biosynthesis
Reactome pathways: Inactivation, recovery and regulation of the phototransduction cascade; The phototransduction cascade
GO function: alpha-tubulin binding (IDA); CAAX-protein geranylgeranyltransferase activity (IEA); microtubule binding (IDA); protein farnesyltransferase activity (IDA); protein geranylgeranyltransferase activity (IDA)
GO process: apoptotic process (TAS); cellular component disassembly involved in execution phase of apoptosis (TAS); phototransduction, visible light (TAS); positive regulation of deacetylase activity (IDA); positive regulation of tubulin deacetylation (IDA); protein farnesylation (IDA); protein geranylgeranylation (IDA); regulation of rhodopsin mediated signaling pathway (TAS); rhodopsin mediated signaling pathway (TAS); transforming growth factor beta receptor signaling pathway (TAS)
GO component: CAAX-protein geranylgeranyltransferase complex (IDA); cytoplasm (TAS); cytosol (TAS); microtubule associated complex (IDA); protein farnesyltransferase complex (IDA)
Domains: Protein prenyltransferase, alpha subunit